Organism: Pseudomonas paraeruginosa PA7
EC: 2.6.1.52
Copies in the complex: 2

Function
Catalyzes the reversible conversion of 3-phosphohydroxypyruvate to phosphoserine and of 3-hydroxy-2-oxo-4-phosphonooxybutanoate to phosphohydroxythreonine.

Reactions catalysed
Phosphohydroxypyruvic acid + L-Glutamic acid => Oxoglutaric acid + DL-O-Phosphoserine

Enzyme or complex:  3-phosphoserine aminotransferase / phosphohydroxythreonine aminotransferase (Phosphoserine aminotransferase, serC, UniProt A6V2Q8)